Relations of Homo sapiens N-acetylneuraminate in Recon X, through Pathway Commons
The pairs below are inferred automatically from reactions and complexes. Any citations are for those, not for the pair itself.

N-acetylneuraminate is produced from N-acetylneuraminic acid 9-phosphate [PMID 16237198]; N-glycoloylneuraminate [PMID 11522391, 12192086]; aldehydo-N-acetyl-D-mannosamine; pyruvate.
N-acetylneuraminate is used to produce CMP-N-acetyl-beta-neuraminate(2-) [PMID 9689047, 11602804]; N-glycoloylneuraminate [PMID 11522391, 12192086]; aldehydo-N-acetyl-D-mannosamine [PMID 16147865, 22692205]; pyruvate [PMID 16147865, 22692205].
N-acetylneuraminate reacts with CTP(4-) [PMID 9689047, 11602804].